Curated chemical-gene interactions, Comparative Toxicogenomics Database
Organism: Macaca mulatta

The compound results in decreased expression of protein:
- CASP3 (PMID 18486349)

Interactions in context:
- [the compound co-treated with Progesterone] results in decreased expression of AIFM1 mRNA (PMID 18486349)
- [the compound co-treated with Progesterone] results in decreased expression of and results in decreased localization of AIFM1 protein (PMID 18486349)
- Progesterone promotes the reaction [the compound results in decreased expression of CASP3 protein] (PMID 18486349)
- [the compound co-treated with Progesterone] results in decreased expression of and results in decreased phosphorylation of and results in decreased activity of MAPK8 protein (PMID 18486349)

Compound: Estrogens (MeSH D004967)
